ANKFN1
Organism: Homo sapiens
Identifier: Q8N957
Protein name: Ankyrin repeat and fibronectin type-III domain-containing protein 1

Regulation collected from pathway and interaction resources:
- FOXP3 (Forkhead box protein P3) regulates transcription of ANKFN1 [HTRIdb; PMID 20554955]

Intercellular roles and location: intracellular